# gamma-Eudesmol
KEGG compound C17124
Also called: Machilol; Selinenol; Uncineol

Properties
- Formula: C15H26O
- Exact mass: 222.1984
- Mol weight: 222.37

Classification
- Lipids > PR  Prenol lipids > PR01 Isoprenoids > PR0103 C15 isoprenoids (sesquiterpenes) > PR010319 Eudesmane sesquiterpenoids
- Phytochemical compounds > Terpenoids > Sesquiterpenoids (C15) > Eudesmanes

Cross-references
- CAS: 1209-71-8
- PubChem: 96023589
- ChEBI: 62513
- KNApSAcK: C00000165
- J-GLOBAL: J14.814H
